DoxA, Cytochrome P450 (MITE MITE0000523; uniprot Q59971, genpept AAB08049.1)

Organism: Streptomyces sp. (strain C5)
Cofactors: Heme, NADP, Fe
Cytochrome P450 monooxygenase that catalyzes consecutive C-13 hydroxylation, C-13 oxidation, and C-14 hydroxylation to convert 13-deoxydaunorubicin to doxorubicin.

Reaction 1: hydroxylation. DoxA hydroxylates 13-deoxydaunorubicin to form 13-dihydrodaunorubicin
  CC[C@]1(O)Cc2c(O)c3c(c(O)c2[C@@H](O[C@@H]2C[C@@H](N)[C@@H](O)[C@@H](C)O2)C1)C(=O)c1c(OC)cccc1C3=O => COc1cccc2c1C(=O)c1c(O)c3c(c(O)c1C2=O)C[C@@](O)(C(C)O)C[C@@H]3O[C@H]1C[C@H](N)[C@H](O)[C@H](C)O1 [intermediate]
  reaction SMARTS: [#6:1]-[#6:2]-[#6@:3]1(-[#6:25]-[#6@:14](/[#8:15]\[#6@:16]2-[#8:24]-[#6@:22](/[#6:23])-[#6@:20](/[#8:21])-[#6@:18](/[#7:19])-[#6:17]-2)-[#6:13]2:[#6:6](:[#6:7](:[#6:9]3-[#6:35](=[#8:36])-[#6:34]4:[#6:28](:[#6:29](:[#6:31]:[#6:32]:[#6:33]:4)-[#8:30]-[#6:37])-[#6:26](=[#8:27])-[#6:10]:3:[#6:11]:2-[#8:12])-[#8:8])-[#6:5]-1)/[#8:4]>>[#6:37]-[#8:30]-[#6:29]1:[#6:28]2-[#6:26](-[#6:10]3:[#6:9](-[#6:35](=[#8:36])-[#6:34]:2:[#6:33]:[#6:32]:[#6:31]:1):[#6:7](-[#8:8]):[#6:6]1-[#6:5]-[#6@:3](-[#6:25]-[#6@:14](/[#8:15]\[#6@@:16]2-[#8:24]-[#6@@:22](/[#6:23])-[#6@@:20](/[#8:21])-[#6@@:18](/[#7:19])-[#6:17]-2)-[#6:13]:1:[#6:11]:3-[#8:12])(-[#6:2](-[#8])-[#6:1])/[#8:4])=[#8:27]
  Rhea 37851, EC 1.14.13.181
  evidence: In vitro assay; doi:10.1128/jb.179.8.2641-2650.1997, doi:10.1128/jb.181.1.298-304.1999
Reaction 2: oxidation. DoxA oxidizes 13-dihydrodaunorubicin to form daunorubicin
  COc1cccc2c1C(=O)c1c(O)c3c(c(O)c1C2=O)C[C@@](O)(C(C)O)C[C@@H]3O[C@@H]1C[C@@H](N)[C@@H](O)[C@@H](C)O1 => COc1cccc2c1C(=O)c1c(O)c3c(c(O)c1C2=O)C[C@@](O)(C(C)=O)C[C@@H]3O[C@H]1C[C@H](N)[C@H](O)[C@H](C)O1 [intermediate]
  reaction SMARTS: [#6:1]-[#6:2](-[#8])-[#6@:3]1(-[#6:25]-[#6@:14](/[#8:15]\[#6@:16]2-[#8:24]-[#6@:22](/[#6:23])-[#6@:20](/[#8:21])-[#6@:18](/[#7:19])-[#6:17]-2)-[#6:13]2:[#6:6](:[#6:7](:[#6:9]3-[#6:35](=[#8:36])-[#6:34]4:[#6:28](:[#6:29](:[#6:31]:[#6:32]:[#6:33]:4)-[#8:30]-[#6:37])-[#6:26](=[#8:27])-[#6:10]:3:[#6:11]:2-[#8:12])-[#8:8])-[#6:5]-1)/[#8:4]>>[#6:37]-[#8:30]-[#6:29]1:[#6:28]2-[#6:26](-[#6:10]3:[#6:9](-[#6:35](=[#8:36])-[#6:34]:2:[#6:33]:[#6:32]:[#6:31]:1):[#6:7](-[#8:8]):[#6:6]1-[#6:5]-[#6@:3](-[#6:25]-[#6@:14](/[#8:15]\[#6@@:16]2-[#8:24]-[#6@@:22](/[#6:23])-[#6@@:20](/[#8:21])-[#6@@:18](/[#7:19])-[#6:17]-2)-[#6:13]:1:[#6:11]:3-[#8:12])(-[#6:2](=[#8:4])-[#6:1])/[#8:4])=[#8:27]
  Rhea 37851, EC 1.14.13.181
  evidence: In vitro assay; doi:10.1128/jb.179.8.2641-2650.1997, doi:10.1128/jb.181.1.298-304.1999
Reaction 3: hydroxylation. DoxA hydroxylates daunorubicin at C-14 to form doxorubicin
  COc1cccc2c1C(=O)c1c(O)c3c(c(O)c1C2=O)C[C@@](O)(C(C)=O)C[C@@H]3O[C@@H]1C[C@@H](N)[C@@H](O)[C@@H](C)O1 => COc1cccc2c1C(=O)c1c(O)c3c(c(O)c1C2=O)C[C@@](O)(C(=O)CO)C[C@@H]3O[C@H]1C[C@H](N)[C@H](O)[C@H](C)O1
  reaction SMARTS: [#6:1]-[#6:2](=[#8:38])-[#6@:3]1(-[#6:25]-[#6@:14](/[#8:15]\[#6@:16]2-[#8:24]-[#6@:22](/[#6:23])-[#6@:20](/[#8:21])-[#6@:18](/[#7:19])-[#6:17]-2)-[#6:13]2:[#6:6](:[#6:7](:[#6:9]3-[#6:35](=[#8:36])-[#6:34]4:[#6:28](:[#6:29](:[#6:31]:[#6:32]:[#6:33]:4)-[#8:30]-[#6:37])-[#6:26](=[#8:27])-[#6:10]:3:[#6:11]:2-[#8:12])-[#8:8])-[#6:5]-1)/[#8:4]>>[#6:37]-[#8:30]-[#6:29]1:[#6:28]2-[#6:26](-[#6:10]3:[#6:9](-[#6:35](=[#8:36])-[#6:34]:2:[#6:33]:[#6:32]:[#6:31]:1):[#6:7](-[#8:8]):[#6:6]1-[#6:5]-[#6@:3](-[#6:25]-[#6@:14](/[#8:15]\[#6@@:16]2-[#8:24]-[#6@@:22](/[#6:23])-[#6@@:20](/[#8:21])-[#6@@:18](/[#7:19])-[#6:17]-2)-[#6:13]:1:[#6:11]:3-[#8:12])(-[#6:2](=[#8:38])-[#6:1]-[#8])/[#8:4])=[#8:27]
  Rhea 37851, EC 1.14.13.181
  evidence: In vitro assay; doi:10.1128/jb.179.8.2641-2650.1997, doi:10.1128/jb.181.1.298-304.1999

References: doi:10.1128/jb.179.8.2641-2650.1997, doi:10.1128/jb.181.1.298-304.1999, doi:10.1038/s41467-026-69194-6